perfosfamide
Rattus norvegicus, Comparative Toxicogenomics Database, MeSH C011272

Perfosfamide results in decreased expression of mRNA:
- Apex1, Lig3, Mgmt, Mlh1, Mpg, Mre11, Pms1, Pms2, Polb, Rad50, Rad51, Xrcc1, Xrcc5 (PMID 11754170)
